Kinetic measurements of one enzymatic reaction
Cryptosporidium parvum: IMP dehydrogenase (EC 1.1.1.205), 56k.02 (Q8T6T2). Source: Cryptosporidium parvum IMP dehydrogenase: identification of functional, structural, and dynamic properties that can be exploited for drug design (PMID 15269207).
  forward direction
  values for wildtype, pH 8.0, 25.0 °C: kcat/Km(Nicotinamide hypoxanthine dinucleotide) 2.3 M^-1 s^-1
Homo sapiens: IMP dehydrogenase (EC 1.1.1.205).
  forward direction; rate law Sequential; recombinant; pH 8, 25 °C; Vmax/Km(Nicotinamide hypoxanthine dinucleotide) 570 ± 90 M^-1 s^-1, Km(Nicotinamide hypoxanthine dinucleotide) 0.00059 ± 0.00014 M, Vmax/Km(IMP) 5.6e+04 ± 1.7e+04 M^-1 s^-1, Km(IMP) 8e-06 ± 3e-06 M, kcat 0.34 ± 0.03 s^-1
Homo sapiens: IMP dehydrogenase (EC 1.1.1.205), IMPDH2 (P12268). Source: Characterization of human type I and type II IMP dehydrogenases (PMID 7903306).
  forward direction; rate law Ordered Bi Bi; recombinant; pH 8, 37 °C; kcat 0.8 s^-1, Km(Nicotinamide hypoxanthine dinucleotide) 0.0014 M, concentration(unknown compound) 5e-09 to 5e-08 M
Homo sapiens: IMP dehydrogenase (EC 1.1.1.205), IMPDH1 (P20839). Source: Characterization of human type I and type II IMP dehydrogenases (PMID 7903306).
  forward direction; rate law Ordered Bi Bi; recombinant; pH 8, 37 °C; concentration(unknown compound) 5e-09 to 5e-08 M, Km(Nicotinamide hypoxanthine dinucleotide) 0.001 M, kcat 1.2 s^-1
Tritrichomonas foetus: IMP dehydrogenase (EC 1.1.1.205), IMPDH (P50097). Source: Kinetic mechanism of Tritrichomonas foetus inosine 5'-monophosphate dehydrogenase (PMID 10029522).
  forward direction; recombinant; pH 8, 25 °C; concentration(IMP) 0.0001 M, kcat 2.6 s^-1

Reaction: H2O + IMP + Nicotinamide hypoxanthine dinucleotide <-> H+ + XMP + Deamino-NADH (SABIO-RK)